Pathway figure: Flower initiation pathway and phototropic pathway use analogous signaling mechanisms
Paper: An increase of NPY1 expression leads to inhibitory phosphorylation of PIN-FORMED (PIN) proteins and suppression of pinoid (pid) null mutants. Michael Mudgett, et al. bioRxiv. 2025 Jul 14;14(NA). PMC12338621, F5
Text mining of the figure suggests these Homo sapiens genes: PHC2, GRHPR, NXPH3, NPHP3, ARL14, NXPH4, MTA2, NPY, DYNLL1, ARF5, CACFD1

Caption: A) Plasma-membrane-localized phototropins perceive blue light, causing changes in phosphorylation status of NPH3 and NPH3-PHOT association. In the nucleus, transcription factor ARF7/NPH4 also plays a role. B) Pathway for auxin-mediated flower initiation. Three genes (PID, NPY, and MP) are homologous to their counterparts in phototropism (color coded). The dotted arrows indicate that there are gaps in our understanding of the step. PHOT: PHOTOTROPIN; NPH3: NON-PHOTOTROPICAL HYPOCOTYL 3; ARF7: AUXIN RESPONSE FACTOR 7; MP: MONOPTEROS
